MIBiG BGC0002153: lasonolide A

Organism: Candidatus Thermopylae lasonolidus (NCBI taxon 134622)
Biosynthetic class: PKS
Locus: ON409579.1
Annotation: completeness unknown, quality questionable.

Compounds
- lasonolide A: bioactivity: cytotoxic at 25.0 micromolar

Genes, in cluster order
- lasA (bin5_1_edit_las_01, UWK15741.1; 399 aa, + strand): LasA. predicted role: biosynthetic, additional; domains Glyco_tran_28_C
- lasB (bin5_1_edit_las_02, UWK15742.1; 366 aa, + strand): LasB. predicted role: biosynthetic, additional; domains Glycos_transf_2
- lasC (bin5_1_edit_las_03, UWK15743.1; 84 aa, + strand): LasC. predicted role: biosynthetic, additional; domain order PP-binding
- lasD (bin5_1_edit_las_04, UWK15744.1; 418 aa, + strand): LasD. predicted role: biosynthetic, additional; domain order PKS_KS(Iterative-KS)
- lasE (bin5_1_edit_las_05, UWK15745.1; 324 aa, - strand): LasE. predicted role: biosynthetic; domain order PKS_AT
- lasF (bin5_1_edit_las_06, UWK15746.1; 283 aa, - strand): LasF. predicted role: biosynthetic; domain order PKS_AT
- lasG (bin5_1_edit_las_07, UWK15747.1; 243 aa, - strand): LasG. predicted role: biosynthetic, additional
- lasH (bin5_1_edit_las_08, UWK15748.1; 2169 aa, + strand): LasH. predicted role: biosynthetic; domain order PKS_KS(Trans-AT-KS) - ECH - ACP_beta - PKS_KS(Trans-AT-KS) - Trans-AT_docking
- lasI (bin5_1_edit_las_09, UWK15749.1; 427 aa, + strand): LasI. predicted role: other
- lasJ (bin5_1_edit_las_10, UWK15750.1; 1132 aa, + strand): LasJ. predicted role: biosynthetic; domain order PP-binding - PKS_KS(Trans-AT-KS) - Trans-AT_docking - ACP
- lasK (bin5_1_edit_las_11, UWK15751.1; 345 aa, + strand): LasK. predicted role: other
- lasL (bin5_1_edit_las_12, UWK15752.1; 5050 aa, + strand): LasL. predicted role: biosynthetic; domain order PKS_KS(Trans-AT-KS) - PKS_DH2 - PKS_KR - PKS_PP - PKS_KS(Trans-AT-KS) - Trans-AT_docking - PKS_DH2 - PKS_KR - ACP - PKS_KS(Trans-AT-KS) - Trans-AT_docking - PKS_DH2 - PKS_KR - ACP - PKS_KS(Trans-AT-KS)
- lasM (bin5_1_edit_las_13, UWK15753.1; 7558 aa, + strand): LasM. predicted role: biosynthetic; domain order PKS_DH - PP-binding - PKS_KS(Trans-AT-KS) - Trans-AT_docking - PKS_KR - cMT - ACP - PKS_PP - PKS_KS(Trans-AT-KS) - Trans-AT_docking - PKS_KR - PP-binding - PKS_KS(Trans-AT-KS) - Trans-AT_docking - PKS_DH2 - PS - PKS_KR - PKS_PP - PKS_KS(Trans-AT-KS) - Trans-AT_docking - PKS_DH2 - PKS_KR - PKS_PP - PKS_KS(Trans-AT-KS)
- lasN (bin5_1_edit_las_14, UWK15754.1; 1189 aa, + strand): LasN. predicted role: biosynthetic; domain order PKS_DH2 - ACP - PKS_PP - PKS_KS(Trans-AT-KS) - Trans-AT_docking
- lasO (bin5_1_edit_las_15, UWK15755.1; 10409 aa, + strand): LasO. predicted role: biosynthetic; domain order PKS_DH2 - PKS_KR - PKS_PP - PKS_KS(Trans-AT-KS) - Trans-AT_docking - ECH - ACP_beta - ACP_beta - PKS_KS(Trans-AT-KS) - Trans-AT_docking - PKS_KR - cMT - PKS_PP - PKS_KS(Trans-AT-KS) - Trans-AT_docking - PKS_KR - PKS_PP - PKS_KS(Trans-AT-KS) - Trans-AT_docking - PS - PKS_KR - PP-binding - PKS_KS(Trans-AT-KS) - Trans-AT_docking - PKS_DH2 - PP-binding - PKS_KS(Trans-AT-KS) - Trans-AT_docking - PKS_DH2 - PKS_KR - PP-binding - PKS_KS(Trans-AT-KS) - Trans-AT_docking - PP-binding - Condensation_LCL
- lasP (bin5_1_edit_las_16, UWK15756.1; 412 aa, - strand): LasP. predicted role: biosynthetic, additional; domains p450
- lasQ (bin5_1_edit_las_17, UWK15757.1; 487 aa, - strand): LasQ. predicted role: biosynthetic, additional
- lasR (bin5_1_edit_las_18, UWK15758.1; 249 aa, - strand): LasR. predicted role: biosynthetic, additional; domain order ECH
- lasS (bin5_1_edit_las_19, UWK15759.1; 418 aa, - strand): LasS. predicted role: biosynthetic; domains Chal_sti_synt_N
- lasT (bin5_1_edit_las_20, UWK15760.1; 598 aa, + strand): LasT. predicted role: biosynthetic, additional; domains APH
- lasU (bin5_1_edit_las_21, UWK15761.1; 275 aa, + strand): LasU

References: doi:10.1101/2022.05.23.493085, doi:10.4161/cc.22768, doi:10.1124/jpet.109.155531